A KEGG ortholog group

Functional classification:
  KEGG Orthology (KO) > Brite Hierarchies > Protein families: genetic information processing > Chaperones and folding catalysts
  Enzymes > 5. Isomerases > 5.3  Intramolecular oxidoreductases > 5.3.4  Transposing S-S bonds > 5.3.4.1  this ortholog
  Chaperones and folding catalysts > Protein folding catalysts > Protein disulfide isomerase

This ortholog is protein disulfide-isomerase.
KEGG ortholog K22520
Symbol: LQY1
EC: 5.3.4.1

Genes in model organisms:
  Arabidopsis thaliana (thale cress): LQY1
  Oryza sativa japonica (Japanese rice): 4332227

Cross-references:
  GO: 0003756

References:
  Lu Y et al. A small zinc finger thylakoid protein plays a role in maintenance of photosystem II in Arabidopsis thaliana. Plant Cell 23:1861-75 (2011) PMID:21586683
